Reaction: (R)-6-hydroxynicotine:oxygen oxidoreductase
KEGG reaction R13644

Equation
(R)-6-Hydroxynicotine + Oxygen <=> 5-(6-Hydroxypyridin-3-yl)-1-methyl-3,4-dihydro-2H-pyrrol-1-ium + Hydrogen peroxide

Substrate-product pairs
(R)-6-Hydroxynicotine / 5-(6-Hydroxypyridin-3-yl)-1-methyl-3,4-dihydro-2H-pyrrol-1-ium (RC03606)

Pathways
Nicotinate and nicotinamide metabolism (map00760)
Metabolic pathways (map01100)
Microbial metabolism in diverse environments (map01120)

Modules
Nicotine degradation, pyridine pathway, nicotine => 2,6-dihydroxypyridine/succinate semialdehyde (M00810)

Orthologs
(R)-6-hydroxynicotine oxidase (6-hdno, K19890)

Comment
the first step of two-step reaction (see R07170, R13644+R13643)
